L-arabinose degradation via L-ribulose in Serratia proteamaculans (strain 568)

Class: Carbohydrate degradation

Sub-pathway: D-xylulose 5-phosphate from L-arabinose (bacterial route)
Step 1 of 3: L-arabinose isomerase, gene araA (Spro_2243), UniProt A8GE04, EC 5.3.1.4
  beta-L-arabinopyranose = L-ribulose [RHEA:14821]
  Cofactors: Mn(2+)
  Evidence for the pathway: by sequence model
Step 2 of 3: Ribulokinase, gene araB (Spro_2244), UniProt A8GE05, EC 2.7.1.16
  D-ribulose + ATP = D-ribulose 5-phosphate + ADP + H(+) [RHEA:17601]
  L-ribulose + ATP = L-ribulose 5-phosphate + ADP + H(+) [RHEA:22072]
  Evidence for the pathway: by sequence model
